Organism: Homo sapiens

Receptors in cell-cell communication lists:
- GRIA1 (Glutamate receptor 1): listed by CellChatDB v2; Glutamate signalling; non-protein signaling; PMID 24155668, 14612154
- GRIA2 (Glutamate receptor 2): listed by CellChatDB v2; Glutamate signalling; non-protein signaling; PMID 24155668, 14612154
- GRIA3 (Glutamate receptor 3): listed by CellChatDB v2; Glutamate signalling; non-protein signaling; PMID 24155668, 14612154
- GRIA4 (Glutamate receptor 4): listed by CellChatDB v2; Glutamate signalling; non-protein signaling; PMID 24155668, 14612154
- GRIK1 (Glutamate receptor ionotropic, kainate 1): listed by CellChatDB v2; Glutamate signalling; non-protein signaling; PMID 24155668, 14612154
- GRIK1+GRIK4: listed by CellChatDB v2; Glutamate signalling; non-protein signaling; PMID 24155668, 31776169, 32594024
- GRIK1+GRIK5: listed by CellChatDB v2; Glutamate signalling; non-protein signaling; PMID 24155668, 31776169, 32594024
- GRIK2 (Glutamate receptor ionotropic, kainate 2): listed by CellChatDB v2; Glutamate signalling; non-protein signaling; PMID 24155668, 14612154
- GRIK2+GRIK4: listed by CellChatDB v2; Glutamate signalling; non-protein signaling; PMID 24155668, 31776169, 32594024
- GRIK2+GRIK5: listed by CellChatDB v2; Glutamate signalling; non-protein signaling; PMID 24155668, 31776169, 32594024
- GRIK3 (Glutamate receptor ionotropic, kainate 3): listed by CellChatDB v2; Glutamate signalling; non-protein signaling; PMID 24155668, 14612154
- GRIK3+GRIK4: listed by CellChatDB v2; Glutamate signalling; non-protein signaling; PMID 24155668, 31776169, 32594024
- GRIK3+GRIK5: listed by CellChatDB v2; Glutamate signalling; non-protein signaling; PMID 24155668, 31776169, 32594024
- GRIN1+GRIN2A: listed by CellChatDB v2; Glutamate signalling; non-protein signaling; PMID 24155668, 31776169, 32594024
- GRIN1+GRIN2B: listed by CellChatDB v2; Glutamate signalling; non-protein signaling; PMID 24155668, 31776169, 32594024
- GRIN1+GRIN2C: listed by CellChatDB v2; Glutamate signalling; non-protein signaling; PMID 24155668, 31776169, 32594024
- GRIN1+GRIN2D: listed by CellChatDB v2; Glutamate signalling; non-protein signaling; PMID 24155668, 31776169, 32594024
- GRM1 (Metabotropic glutamate receptor 1): listed by CellChatDB v2; Glutamate signalling; non-protein signaling; PMID 24155668, 14612154
- GRM2 (Metabotropic glutamate receptor 2): listed by CellChatDB v2; Glutamate signalling; non-protein signaling; PMID 24155668, 14612154
- GRM3 (Metabotropic glutamate receptor 3): listed by CellChatDB v2; Glutamate signalling; non-protein signaling; PMID 24155668, 14612154
- GRM4 (Metabotropic glutamate receptor 4): listed by CellChatDB v2; Glutamate signalling; non-protein signaling; PMID 24155668, 14612154
- GRM5 (Metabotropic glutamate receptor 5): listed by CellChatDB v2; Glutamate signalling; non-protein signaling; PMID 24155668, 14612154
- GRM6 (Metabotropic glutamate receptor 6): listed by CellChatDB v2; Glutamate signalling; non-protein signaling; PMID 24155668, 14612154
- GRM7 (Metabotropic glutamate receptor 7): listed by CellChatDB v2; Glutamate signalling; non-protein signaling; PMID 24155668, 14612154
- GRM8 (Metabotropic glutamate receptor 8): listed by CellChatDB v2; Glutamate signalling; non-protein signaling; PMID 24155668, 14612154

Ligand: SLC1A2+GLS2